S-adenosyl-L-methionine biosynthesis in Bifidobacterium animalis subsp. lactis (strain AD011)

Class: Amino-acid biosynthesis

Sub-pathway: S-adenosyl-L-methionine from L-methionine
Step 1 of 1: S-adenosylmethionine synthase, gene metK (BLA_1159), UniProt B8DTW8, EC 2.5.1.6
  L-methionine + ATP + H2O = S-adenosyl-L-methionine + phosphate + diphosphate [RHEA:21080]
  Cofactors: Mg(2+), K(+)
  Location: Cytoplasm
  Function: Catalyzes the formation of S-adenosylmethionine (AdoMet) from methionine and ATP. The overall synthetic reaction is composed of two sequential steps, AdoMet formation and the subsequent tripolyphosphate hydrolysis which occurs prior to release of AdoMet from the enzyme.
  Evidence for the pathway: by sequence model
